Pathway: protein lipoylation via endogenous pathway
Organism: Picrophilus torridus (strain ATCC 700027 / DSM 9790 / JCM 10055 / NBRC 100828 / KAW 2/3)

Class: Protein modification

Sub-pathway: protein N(6)-(lipoyl)lysine from octanoyl-[acyl-carrier-protein]
Step 1 of 2: Probable octanoyltransferase 1, gene lipB1 (PTO0545), UniProt Q6L1M2, EC 2.3.1.181
  octanoyl-[ACP] + L-lysyl-[protein] = N(6)-octanoyl-L-lysyl-[protein] + holo-[ACP] + H(+) [RHEA:17665]
  Location: Cytoplasm
  Function: Catalyzes the transfer of endogenously produced octanoic acid from octanoyl-acyl-carrier-protein onto the lipoyl domains of lipoate-dependent enzymes. Lipoyl-ACP can also act as a substrate although octanoyl-ACP is likely to be the physiological substrate.
  Evidence for the pathway: by sequence model
Step 1 of 2: Probable octanoyltransferase 2, gene lipB2 (PTO1260), UniProt Q6KZK7, EC 2.3.1.181
  octanoyl-[ACP] + L-lysyl-[protein] = N(6)-octanoyl-L-lysyl-[protein] + holo-[ACP] + H(+) [RHEA:17665]
  Location: Cytoplasm
  Evidence for the pathway: by sequence model
Step 2 of 2: Lipoyl synthase, gene lipA (PTO0550), UniProt Q6L1L7, EC 2.8.1.8
  [[Fe-S] cluster scaffold protein carrying a second [4Fe-4S](2+) cluster] + N(6)-octanoyl-L-lysyl-[protein] + 2 oxidized [2Fe-2S]-[ferredoxin] + 2 S-adenosyl-L-methionine + 4 H(+) = [[Fe-S] cluster scaffold protein] + N(6)-[(R)-dihydrolipoyl]-L-lysyl-[protein] + 4 Fe(3+) + 2 hydrogen sulfide + 2 5'-deoxyadenosine + 2 L-methionine + 2 reduced [2Fe-2S]-[ferredoxin] [RHEA:16585]
  Cofactors: [4Fe-4S] cluster
  Location: Cytoplasm
  Evidence for the pathway: by sequence model
